CGAS-STING signalling in liver diseases
The role of cGAS-STING signalling in liver diseases. Ruihan Chen, et al. JHEP Rep. 2021 Oct;3(5):100324. PMC8340306, F1

Molecular mechanism of cGAS-STING signalling.The initial function of cGAS-STING signalling is to defend host cells against pathogens, and later studies have shown that this pathway is also related to inflammatory diseases and tumours. Upon recognition of DNA, cGAS-DNA complexes catalyse ATP and GTP to generate 2’,3’cGAMP. STING located in the ER can be activated by 2’,3’cGAMP and other CDNs. Activated STING recruits and phosphorylates TBK1 and IKK, which can phosphorylate IRF3 and IκBα. Phosphorylated IRF3 translocates to the nucleus where it triggers the transcription of the IFN-I gene. Phosphorylated IκBα recruits NF-κB and initiates the transcription of genes encoding proinflammatory cytokines. CDNs, cyclic dinucleotides; cGAMP, cyclic GMP-AMP; cGAS, cyclic GMP-AMP synthase; ER, endoplasmic reticulum; ERGIC, ER–Golgi intermediate compartment; IFN, interferon; IKK, IkB kinase; IRF3, interferon regulatory factor 3; JAK1, Janus kinase 1; STAT1/2, signal transducer and activator of transcription 1/2; STING, stimulator of interferon genes; TBK1, TANK-binding kinase 1; TYK2, tyrosine kinase 2.

Possible Homo sapiens genes, matched automatically to the figure's text: STAT1, STAT2, IRF3, IFNAR1, JAK1, CGAS, TBK1, TYK2
Possible Mus musculus genes, matched automatically to the figure's text: Stat1, Stat2, Irf3, Ifna, Ifnar1, Jak1, Cgas, Tbk1, Tyk2
